Alpha-D-Mannosides (cpd22357) in ModelSEED biochemistry

formula C6H11O6R, charge 0; SMILES *O[C@H]1O[C@H](CO)[C@@H](O)[C@H](O)[C@@H]1O

Synonyms: an alpha-D-mannoside

MetaCyc Alpha-D-Mannosides

Consumed in:
- H2O + Alpha-D-Mannosides <=> alpha-D-Mannose + RH (rxn17951, EC 3.2.1.24)
- H2O + Alpha-D-Mannosides <=> Alcohol + alpha-D-Mannose (rxn41279, EC 3.2.1.24)